MNXR161232: Phospholipid: diacylglycerol acyltransferase (16:1(9Z)/20:5(5Z,8Z,11Z,14Z,17Z)/20:4(5Z,8Z,11Z,14Z))

Reaction: 1,2-Diacyl-sn-glycerol(16:1(9Z)/20:5(5Z,8Z,11Z,14Z,17Z)) (MNXM1091529) + Phosphatidylcholine(18:2(9Z,12Z)/20:4(5Z,8Z,11Z,14Z)) (MNXM1093788) = 1-18:2(9Z,12Z)-2-lysophosphatidylcholine (MNXM1091653) + Triacylglycerol (16:1(9Z)/20:5(5Z,8Z,11Z,14Z,17Z)/20:4(5Z,8Z,11Z,14Z)) (MNXM1094209)
Not balanced or not checked.

The same reaction in each source database:
- BiGG PLDAGAT_HDE_EPA_ARA_PC_5_c (Phospholipid: diacylglycerol acyltransferase (16:1(9Z)/20:5(5Z,8Z,11Z,14Z,17Z)/20:4(5Z,8Z,11Z,14Z))): 1-18:2(9Z,12Z)-2-lysophosphatidylcholine + Triacylglycerol (16:1(9Z)/20:5(5Z,8Z,11Z,14Z,17Z)/20:4(5Z,8Z,11Z,14Z)) = 1,2-Diacyl-sn-glycerol(16:1(9Z)/20:5(5Z,8Z,11Z,14Z,17Z)) + Phosphatidylcholine(18:2(9Z,12Z)/20:4(5Z,8Z,11Z,14Z))
